Caption: COVID-19 reduced B cell signature, specification, and lineage commitment gene abundance regardless of symptom severity. (A) Ingenuity Pathway Analysis (IPA) “Antigen Presentation Pathway” showing MHC-I and II antigen presentation pathways with the addition of genes represented in the data set which are also 1) upstream regulators of CIITA (STAT 1–3, BCL6, IRF1, PML, RELB, and PAX5), 2) upstream regulators of PAX5 (LEF1 and ETS1) and 3) a downstream target of PAX5 (CD19). (B–H) Zoomed square in (A) to show detail. Overlaid are Log2 fold-change differential expression (DE) values when compared to HC for each covariate group. All groups showed increases in STAT1 and decreases in PAX5, and CD19. Yellow and blue fill denote significantly (FDR<0.01) increased or decreased fold-regulation over HC, respectively. (B) In addition to DE in all groups, group 1 (case 1 d4-6 (severe)) showed increases in MHC-I signaling components, HLA-A, TAP1/2. Despite increased upstream regulators (STAT 1–3, BCL6, IRF1, PML), CIITA was not increased. MHC-II receptors (HLA-DMA/B/OB/PB1/RA/RB1/RB3), CLIP (CD74), LET1, and ETS1showed decreased DE. (C) Group 2 (case 2 d6, 7 (mild)) showed increased HLA-C, STAT1/2, and PML and decreases in HLA-DOB/RB. (D) Group X (Case 3 (d9-12 mild-moderate)) displayed decreased HLA-DRA abundance. (E) Group 3 showed decreased HLA-C, and HLA-DOB/RB1. (F) Group 4 showed decreased CLIP (CD74), LEF1, HLA-C, and HLA-DMB/OB/PB1/RA/RB1/DRB3. (G) The latest clinical samples for case 2 (mild) d12, 13, and 18 (group 5) showed decreased HLA-C and HLA-DOB/RA/RB1. (H) The latest clinical samples for case 1 (severe) (group 6) showed decreased RELB, LEF1, HLA-C and HLA-DMB/OB/PA1/DPB1/RA/RB1. Greyed molecules are in the dataset but do not meet the cutoff of more than 2-fold regulated with an FDR<0.01.
Paper: Clinically distinct COVID-19 cases share notably similar immune response progression: A follow-up analysis. Melissa A. Hausburg, et al. Heliyon. 2021 Jan;7(1):e05877. PMC7788102, F3
Pathway figure: COVID-19 reduced B cell signature, specification, and lineage commitment gene abundance regardless of symptom severity
